(2E,6E)-farnesyl diphosphate synthase
EC 2.5.1.10
Class: Transferases > Transferring alkyl or aryl groups, other than methyl groups > Transferring alkyl or aryl groups, other than methyl groups (only sub-subclass identified to date)
Systematic name: geranyl-diphosphate:isopentenyl-diphosphate geranyltranstransferase
Also called: farnesyl-diphosphate synthase; geranyl transferase I; prenyltransferase; farnesyl pyrophosphate synthetase; farnesylpyrophosphate synthetase; geranyltranstransferase

Reaction
  geranyl diphosphate + isopentenyl diphosphate = diphosphate + (2E,6E)-farnesyl diphosphate

Reactions in KEGG
  Geranyl diphosphate + Isopentenyl diphosphate <=> Diphosphate + trans,trans-Farnesyl diphosphate (R02003)

Substrates
  geranyl diphosphate; isopentenyl diphosphate

Products
  diphosphate; (2E,6E)-farnesyl diphosphate

Pathways
  Terpenoid backbone biosynthesis (map00900)
  Biosynthesis of various other secondary metabolites (map00997)
  Metabolic pathways (map01100)
  Biosynthesis of secondary metabolites (map01110)

Comment
  Some forms of this enzyme will also use dimethylallyl diphosphate as a substrate. The enzyme will not accept larger prenyl diphosphates as efficient donors.

Orthologs
  farnesyl diphosphate synthase (FDPS, K00787): human FDPS; budding yeast ERG20; Arabidopsis FPS2, FPS1
  farnesyl diphosphate synthase (ispA, K00795): E. coli ispA
  geranylgeranyl diphosphate synthase, type I (idsA, K13787)
  geranylgeranyl diphosphate synthase, type II (GGPS, K13789): Arabidopsis GGPS6, AT2G18620, GGPS4, GGPS2, AT3G14510, AT3G14530, GGPS3, AT3G20160, AT3G29430, AT3G32040, GGPS1, GGR
  geranylgeranyl diphosphate synthase, type III (GGPS1, K00804): human GGPS1; budding yeast BTS1

History
  EC 2.5.1.10 created 1972, modified 2010

References
  Lynen F et al. Zur Biosynthese der Terpene. VI. gamma,gamma-Dimethyl-allyl-pyrophosphat und Geranyl-pyrophosphat, biologische Vorstufen des Squalens. Angew Chem 71:657-663 (1959)
  Ogura K et al. The purification of prenyltransferase and isopentenyl pyrophosphate isomerase of pumpkin fruit and their some properties. J Biochem (Tokyo) 64:197-203 (1968) PMID:4303505
  Reed BC and Rilling HC. Crystallization and partial characterization of prenyltransferase from avian liver. Biochemistry 14:50-4 (1975) PMID:1109590
  Takahashi I and Ogura K. Farnesyl pyrophosphate synthetase from Bacillus subtilis. J Biochem (Tokyo) 89:1581-7 (1981) PMID:6792191
  Takahashi I and Ogura K. Prenyltransferases of Bacillus subtilis: undecaprenyl pyrophosphate synthetase and geranylgeranyl pyrophosphate synthetase. J Biochem (Tokyo) 92:1527-37 (1982) PMID:6818223
